Organism: Bradyrhizobium diazoefficiens (strain JCM 10833 / BCRC 13528 / IAM 13628 / NBRC 14792 / USDA 110)

Member: Bifunctional protein FolD, gene folD (bll0549), UniProt Q89WX9, EC 1.5.1.5, 3.5.4.9
  (6R)-5,10-methylene-5,6,7,8-tetrahydrofolate + NADP(+) = (6R)-5,10-methenyltetrahydrofolate + NADPH [RHEA:22812]
  (6R)-5,10-methenyltetrahydrofolate + H2O = (6R)-10-formyltetrahydrofolate + H(+) [RHEA:23700]
  Evidence for the pathway: by sequence model
Member: Serine hydroxymethyltransferase, gene glyA (bll5033), UniProt P24060, EC 2.1.2.1
  (6R)-5,10-methylene-5,6,7,8-tetrahydrofolate + glycine + H2O = (6S)-5,6,7,8-tetrahydrofolate + L-serine [RHEA:15481]
  Cofactors: pyridoxal 5'-phosphate
  Location: Cytoplasm
  Function: Catalyzes the reversible interconversion of serine and glycine with tetrahydrofolate (THF) serving as the one-carbon carrier. This reaction serves as the major source of one-carbon groups required for the biosynthesis of purines, thymidylate, methionine, and other important biomolecules. Also exhibits THF-independent aldolase activity toward beta-hydroxyamino acids, producing glycine and aldehydes, via a retro-aldol mechanism.
  Evidence for the pathway: by sequence model

Pathway: tetrahydrofolate interconversion (one-carbon metabolism) in Bradyrhizobium diazoefficiens (strain JCM 10833 / BCRC 13528 / IAM 13628 / NBRC 14792 / USDA 110).
